Relations of Homo sapiens SLC16A10 in Comparative Toxicogenomics Database, through Pathway Commons
Pathway Commons computed the links between genes from records about chemicals. Many just mean that two genes share a chemical or a treatment in the cited papers.

SLC16A10 has its expression controlled by NOG [PMID 27188386].
SLC16A10 is affected by 1-chloro-2,4-dinitrobenzene [PMID 17374397]; 17beta-estradiol [PMID 20106945, 31614463, 32145629]; 2,2',4,4'-Tetrabromodiphenyl ether [PMID 19095052]; 2,3,7,8-tetrachlorodibenzodioxine [PMID 20106945, 21632981, 33387578]; CGP 52608 [PMID 28238834]; Copper [PMID 20971185, 24690739]; N(alpha)-methyl-L-tryptophan [PMID 31054353]; aflatoxin B1 [PMID 19770486, 20106945, 27153756, 30157460, 33354967]; all-trans-retinoic acid [PMID 21934132, 33167477]; azathioprine [PMID 22623647]; benzo[a]pyrene [PMID 19770486, 32234424]; beta-naphthoflavone [PMID 32858204]; copper(II) sulfate [PMID 19549813]; cyclosporin A [PMID 20106945, 25562108]; dicrotophos [PMID 28302478]; disulfiram [PMID 24690739]; dorsomorphin [PMID 27188386]; doxorubicin [PMID 29803840]; entinostat [PMID 27188386]; eugenol [PMID 17374397]; fonofos [PMID 22847954]; methylisothiazolinone [PMID 31629900]; nickel atom [PMID 24768652]; nickel sulfate [PMID 16780908, 17374397]; parathion [PMID 22847954].
SLC16A10 is affected by perfluorooctane-1-sulfonic acid [PMID 36864359]; propanal [PMID 26079696]; silicon dioxide [PMID 25895662]; sunitinib [PMID 31533062]; terbufos [PMID 22847954]; trichostatin A [PMID 24935251]; triclosan [PMID 30510588]; urethane [PMID 28818685]; valproic acid [PMID 23179753, 24935251, 25979313, 26272509, 27188386, 28001369 and 1 more]; vorinostat [PMID 27188386]; zoledronic acid [PMID 24714768].
SLC16A10 is in a complex with RORA.